CcpA regulon
Streptococcus agalactiae 2603V/R, RegPrecise 3

Biological process: Global catabolite repression
Effector: Fructose-1,6-bisphosphate; HPr, phosphocarrier protein
Regulator family: LacI
Regulator locus tag: SAG0707
Regulog: CcpA - Streptococcaceae
Regulator type: Transcription factor
Size: 145 genes in 65 operons
Method: comparative genomics reconstruction; positions are relative to the first gene's start codon

Regulated operons:
Operon cas9-cas1-cas2-csn2
  Site: AAGATAATGCTTTTAA at -99 (score 3.9)
  cas9 (SAG0894): CRISPR/Cas system-associated protein Cas9
  cas1 (SAG0895): CRISPR/Cas system-associated protein Cas1
  cas2 (SAG0896): CRISPR/Cas system-associated protein Cas2
  csn2 (SAG0897): CRISPR/Cas system-associated protein Csn2
Operon aspC
  Site: ATGAAAGCGTTTTATG at -123 (score 4.6)
  aspC (SAG1676): Aspartate aminotransferase (EC 2.6.1.1)
Operon SPy0278
  Site: TTGAAAGCGATTAATT at -63 (score 4.5)
  SPy0278 (SAG0137): Conserved hypothetical protein
Operon shetA
  Site: ATGTAAACGTTTTTTT at -28 (score 4.7)
  shetA (SAG1215): Exfoliative toxin A
Operon SPy1879
  Site: AATAAAACGTTTACAA at -65 (score 4.8)
  SPy1879 (SAG1765): Predicted membrane protein
Operon fbp
  Site: TAGAATGCGCTTTCAT at -62 (score 4.8)
  fbp (SAG0516): Fructose-1,6-bisphosphatase, Bacillus type (EC 3.1.3.11)
Operon aphA
  Site: ATGATATCGCTTTCAT at -80 (score 4.8)
  aphA (SAG0635): Class B acid phosphatase precursor (EC 3.1.3.2)
Operon adhE
  Site: ATTAAAGCGCTTTCAA at -146 (score 5.1)
  adhE (SAG0053): Alcohol dehydrogenase (EC 1.1.1.1); Acetaldehyde dehydrogenase (EC 1.2.1.10)
Operon drrA-drrB-drrC
  Site: AAGAAAACGTTTGCAT at -130 (score 4.8)
  drrA (SAG0659): Daunorubicin resistance ATP-binding protein drrA
  drrB (SAG0660): Daunorubicin resistance transmembrane protein drrB
  drrC (SAG0661): Daunorubicin resistance transmembrane protein drrC
Operon pepQ
  Site: TTGGAAACACTTTCAA at -151 (score 4.3)
  pepQ (SAG0706): Xaa-Pro dipeptidase (EC 3.4.13.9)
Operon treP-treA
  Site: ATGTAATCGTTTACAA at -93 (score 4.9)
  treP (SAG0192): Trehalose-specific PTS system, IIABC components (EC 2.7.1.69)
  treA (SAG0193): Trehalose-6-phosphate hydrolase (EC 3.2.1.93)
Operon acoA-acoB
  Site: AAGAAAGCGGTTCAAA at -81 (score 4.2)
  acoA (SAG0878): Acetoin dehydrogenase E1 component alpha-subunit (EC 1.2.4.-)
  acoB (SAG0879): Acetoin dehydrogenase E1 component beta-subunit (EC 1.2.4.-)
Operon ahpC-ahpF
  Site: ATGTAAACGTTTTTAT at -77 (score 4.9)
  ahpC (SAG1833): Alkyl hydroperoxide reductase protein C (EC 1.6.4.-)
  ahpF (SAG1834): Alkyl hydroperoxide reductase protein F (EC 1.6.4.-)
Operon typA
  Site: ATGAAAACATTTACAC at -96 (score 4)
  typA (SAG0473): GTP-binding protein TypA/BipA
Operon rnc-yibB
  Site: AAGGAAACGTTTTCTT at -94 (score 4.6)
  rnc (SAG0723): Ribonuclease III (EC 3.1.26.3)
  yibB (SAG0724): Chromosome segregation ATPase
Operon arcA-SPy1546-arcB
  Site: TAGAAATCGCTTTCAT at -177 (score 5)
  arcA (SAG2163): Arginine deiminase (EC 3.5.3.6)
  SPy1546 (SAG2164): Predicted acetyltransferase (EC 2.3.1.-)
  arcB (SAG2165): Ornithine carbamoyltransferase (EC 2.1.3.3)
Operon arcR
  Site: TCAAAAGCGTTTTCAA at -160 (score 4.3)
  arcR (SAG2161): Arginine catabolism (ADI pathway) transcriptional regulator ArcR, Crp-Fnr family
Operon pfk-pyk
  Site: ATTAAATCGTTAAATT at -37 (score 3.8)
  pfk (SAG0940): 6-phosphofructokinase (EC 2.7.1.11)
  pyk (SAG0941): Pyruvate kinase (EC 2.7.1.40)
Operon rheA
  Site: ATGAAAGCGTGTTATT at -142 (score 4.2)
  rheA (SAG0777): Cold-shock DEAD-box protein A
Operon udp-nupC-deoC
  Sites: AATAAAACGTTTTCTT at -100 (score 4.8); ATAAAAGCGTTTACAA at -81 (score 4.9)
  udp (SAG2072): Uridine phosphorylase (EC 2.4.2.3)
  nupC (SAG2071): Na+ dependent nucleoside transporter
  deoC (SAG2070): Deoxyribose-phosphate aldolase (EC 4.1.2.4)
Operon manL-manM-manN-manO
  Site: CTGAAAACGTTTTAAA at -130 (score 4.7)
  manL (SAG0361): PTS system, mannose-specific IIAB components
  manM (SAG0360): PTS system, mannose-specific IIC component (EC 2.7.1.69)
  manN (SAG0359): PTS system, mannose-specific IID component (EC 2.7.1.69)
  manO (SAG0358): Putative regulator of the mannose operon, ManO
Operon pulA
  Sites: AAGAAATCATTTACTT at -82 (score 4.1); TTGCAAGCGCTTGCGT at -65 (score 3.8)
  pulA (SAG1216): Pullulanase (EC 3.2.1.41)
Operon coaA
  Sites: TTGAAACGGTTTTCAA at -60 (score 4.5); TTATAATAGCTTTCAT at -29 (score 3.9)
  coaA (SAG0951): Pantothenate kinase (EC 2.7.1.33)
Operon licT-bglP-bglH
  Site: ATTAAGACGTTTTCAG at -171 (score 4)
  licT (SAG0789): Beta-glucoside bgl operon transcriptional antiterminator, BglG family
  bglP (SAG0790): Beta-glucoside-specific PTS system, IIBCA component (EC 2.7.1.69)
  bglH (SAG0791): 6-phospho-beta-glucosidase (EC 3.2.1.86)
Operon rbsR-rbsK-rbsD-rbsA-rbsC-rbsB
  Site: TAGTAAGCGATTACAA at -60 (score 4.7)
  rbsR (SAG0119): Ribose utilization transcriptional regulator, LacI family
  rbsK (SAG0118): Ribokinase (EC 2.7.1.15)
  rbsD (SAG0117): Ribose ABC transport system, high affinity permease RbsD (TC 3.A.1.2.1)
  rbsA (SAG0116): Ribose ABC transport system, ATP-binding protein RbsA (TC 3.A.1.2.1)
  rbsC (SAG0115): Ribose ABC transport system, permease protein RbsC (TC 3.A.1.2.1)
  rbsB (SAG0114): Ribose ABC transport system, periplasmic ribose-binding protein RbsB (TC 3.A.1.2.1)
Operon dhaK-dhaL-dhaM
  Sites: TTGAAAACCCTAACAA at -103 (score 4.3); CAGAAAAGGCTTACAA at -58 (score 4.2)
  dhaK (SAG1650): Phosphoenolpyruvate-dihydroxyacetone phosphotransferase (EC 2.7.1.121), dihydroxyacetone binding subunit DhaK
  dhaL (SAG1651): Phosphoenolpyruvate-dihydroxyacetone phosphotransferase (EC 2.7.1.121), ADP-binding subunit DhaL
  dhaM (SAG1652): Phosphoenolpyruvate-dihydroxyacetone phosphotransferase (EC 2.7.1.121), subunit DhaM; DHA-specific IIA component
Operon udk
  Site: TTTAGAGCGTTTTCAA at -88 (score 4.5)
  udk (SAG0826): Uridine kinase (EC 2.7.1.48) [C1]
Operon eda2-uxaC-uxuA-kduD
  Site: AAGATAACGGTTACAT at -29 (score 4.4)
  eda2 (SAG0700): 4-Hydroxy-2-oxoglutarate aldolase (EC 4.1.3.16) / 2-dehydro-3-deoxyphosphogluconate aldolase (EC 4.1.2.14)
  uxaC (SAG0701): Uronate isomerase (EC 5.3.1.12)
  uxuA (SAG0702): Mannonate dehydratase (EC 4.2.1.8)
  kduD (SAG0703): D-mannonate oxidoreductase (EC 1.1.1.57)
Operon ptsG-rgfB
  Site: AAGTAAGGGTTTACAA at -92 (score 4.4)
  ptsG (SAG1959): PTS system glucose-specific EIICBA component (EC 2.7.1.69)
  rgfB (SAG1958): Exodeoxyribonuclease III (EC 3.1.11.2)
Operon lrgA-lrgB
  Site: ATGAAAACGTTTTATT at -87 (score 4.9)
  lrgA (SAG0184): Antiholin-like protein LrgA
  lrgB (SAG0185): LrgA-associated membrane protein LrgB
Operon lrgA-lrgB
  Site: ATGTAAACGTTTCATA at -66 (score 4.3)
  lrgA (SAG1147): Antiholin-like protein LrgA
  lrgB (SAG1148): LrgA-associated membrane protein LrgB
Operon apbE
  Site: TAGAAAACGGTATCAT at -45 (score 4.5)
  apbE (SAG1081): Predicted thiamine biosynthesis lipoprotein
Operon SAG1903-kduD-kduI-kdgK-kdgA
  Site: ATTATAGCGCTTTCAT at -59 (score 4.8)
  SAG1903: hypothetical protein
  kduD (SAG1904): 2-dehydro-3-deoxy-D-gluconate 5-dehydrogenase (EC 1.1.1.127)
  kduI (SAG1905): 5-keto-4-deoxyuronate isomerase (EC 5.3.1.17)
  kdgK (SAG1906): 2-dehydro-3-deoxygluconate kinase (EC 2.7.1.45)
  kdgA (SAG1907): 2-dehydro-3-deoxyphosphogluconate aldolase (EC 4.1.2.14)
Operon hylD-ugl-hylE-hylF-hylG-ohl-regR
  Site: ATGAAAGCGCTATAAT at -57 (score 4.8)
  hylD (SAG1902): PTS system, hyaluronate-oligosaccharide-specific IIA component (EC 2.7.1.69)
  ugl (SAG1901): Unsaturated glucuronyl hydrolase (EC 3.2.1.-)
  hylE (SAG1900): PTS system, hyaluronate-oligosaccharide-specific IIB component (EC 2.7.1.69)
  hylF (SAG1899): PTS system, hyaluronate-oligosaccharide-specific IIC component (EC 2.7.1.69)
  hylG (SAG1898): PTS system, hyaluronate-oligosaccharide-specific IID component (EC 2.7.1.69)
  ohl (SAG1897): Oligohyaluronate lyase (EC 4.2.2.-)
  regR (SAG1896): Transcriptional regulator of hyaluronate and KDG utilization, LacI family
Operon malE-malF-malG
  Site: TTGCAAACGGTTGCAT at -58 (score 4.2)
  malE (SAG1441): Maltose/maltodextrin ABC transporter, substrate-binding protein
  malF (SAG1442): Maltose/maltodextrin ABC transporter, permease protein 1
  malG (SAG1443): Maltose/maltodextrin ABC transporter, permease protein 2
Operon ccpA
  Site: TTGAAAGTGTTTCCAA at -74 (score 4.3)
  ccpA (SAG0707): Carbon catabolism global transcriptional regulator CcpA, LacI family
Operon raiA
  Sites: ATGAAAGCGGTTATAA at -60 (score 4.6); TAGAAAGCGTTAACAA at -36 (score 4.7)
  raiA (SAG0338): Ribosome-associated protein Y
Operon glpK-glpD-glpF
  Site: AAGAAAACGCTTACTT at -31 (score 5)
  glpK (SAG0273): Glycerol kinase (EC 2.7.1.30)
  glpD (SAG0274): Alpha-glycerophosphate oxidase (EC 1.1.3.21)
  glpF (SAG0275): Glycerol uptake facilitator protein
Operon SAG2073
  Sites: TTGTAAACGCTTTTAT at -92 (score 4.9); AAGAAAACGTTTTATT at -73 (score 4.8)
  SAG2073: Predicted deoxynucleoside utilization transcriptional regulator, GntR family
Operon atpE-atpB-atpF-atpH-atpA-atpG-atpD-atpC
  Site: ATGAAAACGTAATCAA at -93 (score 4.5)
  atpE (SAG0857): ATP synthase C chain (EC 3.6.3.14)
  atpB (SAG0858): ATP synthase A chain (EC 3.6.3.14)
  atpF (SAG0859): ATP synthase B chain (EC 3.6.3.14)
  atpH (SAG0860): ATP synthase delta chain (EC 3.6.3.14)
  atpA (SAG0861): ATP synthase alpha chain (EC 3.6.3.14)
  atpG (SAG0862): ATP synthase gamma chain (EC 3.6.3.14)
  atpD (SAG0863): ATP synthase beta chain (EC 3.6.3.14)
  atpC (SAG0864): ATP synthase epsilon chain (EC 3.6.3.14)
Operon pgm
  Site: ATGAAAGCGTTTATAA at -35 (score 4.9)
  pgm (SAG1066): Phosphoglucomutase (EC 5.4.2.2)
Operon adhB1
  Site: ATGTAAACGATTACAA at -49 (score 4.9)
  adhB1 (SAG0054): Alcohol dehydrogenase (EC 1.1.1.1)
Operon nanE-nanU-nanV-nanW-yjgK-SPy0256-nanA-nanK
  Site: TTGAAAACGCTTTAAA at -74 (score 5.1)
  nanE (SAG0033): N-acetylmannosamine-6-phosphate 2-epimerase (EC 5.1.3.9)
  nanU (SAG0034): N-acetylneuraminate ABC transporter, substrate-binding protein
  nanV (SAG0035): N-acetylneuraminate ABC transporter, permease protein 1
  nanW (SAG0036): N-acetylneuraminate ABC transporter, permease protein 2
  yjgK (SAG0037): Conserved hypothetical protein
  SPy0256 (SAG0038): Conserved hypothetical protein
  nanA (SAG0039): N-acetylneuraminate lyase (EC 4.1.3.3)
  nanK (SAG0040): N-acetylmannosamine kinase (EC 2.7.1.60)
Operon ptsA-ptsB-ptsC-ptsD
  Site: TTTAAACCGCTTTCAT at -108 (score 4.8)
  ptsA (SAG1951): Predicted mannose/fructose-specific PTS system, IIA component
  ptsB (SAG1950): Predicted mannose/fructose-specific PTS system, IIB component
  ptsC (SAG1949): Predicted mannose/fructose-specific PTS system, IIC component
  ptsD (SAG1948): Predicted mannose/fructose-specific PTS system, IID component
Operon nanR
  Site: TATTAAGCGCTTTCTT at -38 (score 4.6)
  nanR (SAG0042): Sialic acid utilization transcriptional regulator NanR, RpiR family
Operon adh
  Site: TTGTAACCGCTTTCTT at -66 (score 4.8)
  adh (SAG1637): Alcohol dehydrogenase, Zn-dependent (EC 1.1.1.1)
Operon gabD
  Site: TTGTAATCGATTTCAT at -53 (score 4.8)
  gabD (SAG1124): Succinate-semialdehyde dehydrogenase [NAD] (EC 1.2.1.24); Succinate-semialdehyde dehydrogenase [NADP+] (EC 1.2.1.16)
Operon glpF2
  Site: AAGAAAACCTTATAAA at -182 (score 4)
  glpF2 (SAG1732): Glycerol uptake facilitator protein
Operon scrB-scrR
  Sites: TTGAAAGCGTTTCATT at -163 (score 4.5); GAGAAAACGTTTACTA at -54 (score 4.3)
  scrB (SAG1691): Sucrose-6-phosphate hydrolase (EC 3.2.1.26)
  scrR (SAG1692): Sucrose operon repressor ScrR, LacI family
Operon ptsH-ptsI
  Site: TTGTAAGGGTTACCAA at -60 (score 3.8)
  ptsH (SAG0821): Phosphotransferase system, HPr-related protein
  ptsI (SAG0822): Phosphoenolpyruvate-protein kinase, PTS system component (EC 2.7.3.9)
Operon pflA
  Sites: ATGAAAATGATATAAT at -47 (score 3.8); ATAAAAACGGTTACAA at -25 (score 4.6)
  pflA (SAG1398): Pyruvate formate-lyase activating enzyme (EC 1.97.1.4)
Operon butA
  Site: TTGACACCGTTTTCAT at -131 (score 4.6)
  butA (SAG0523): 2,3-butanediol dehydrogenase, S-alcohol forming, (R)-acetoin-specific (EC 1.1.1.4) / Acetoin (diacetyl) reductase (EC 1.1.1.5)
Operon fruR-fruB-fruA
  Site: TTGCAAACGATTTCAA at -30 (score 4.7)
  fruR (SAG1348): Fructose utilization transcriptional regulator FruR, DeoR family
  fruB (SAG1347): 1-phosphofructokinase (EC 2.7.1.56)
  fruA (SAG1346): Fructose-specific PTS system, IIABC component (EC 2.7.1.69)
Operon hcaD-hcaR
  Site: TTGTTACCGTTTTCAA at -46 (score 4.6)
  hcaD (SAG0276): NADH peroxidase (EC 1.11.1.1)
  hcaR (SAG0277): Predicted NADH peroxidase transcriptional regulator
Operon cpdB
  Site: GATTAAACGTTTTCAA at -77 (score 4.1)
  cpdB (SAG1941): 2',3'-cyclic-nucleotide 2'-phosphodiesterase (EC 3.1.4.16)
Operon uidB-kdgK2-uidA-uidR
  Site: ATAAAAGCGTTTACAA at -36 (score 4.9)
  uidB (SAG0696): Glucuronide permease
  kdgK2 (SAG0697): 2-dehydro-3-deoxygluconate kinase (EC 2.7.1.45)
  uidA (SAG0698): Beta-glucuronidase (EC 3.2.1.31)
  uidR (SAG0699): Transcriptional regulator, GntR family
Operon rpiA-deoB-arsC-punA
  Site: AAGAAAATGTTTTCAA at -110 (score 4.6)
  rpiA (SAG1183): Ribose 5-phosphate isomerase A (EC 5.3.1.6)
  deoB (SAG1182): Phosphopentomutase (EC 5.4.2.7)
  arsC (SAG1181): Arsenate reductase (EC 1.20.4.1)
  punA (SAG1180): Purine nucleoside phosphorylase (EC 2.4.2.1)
Operon yscN
  Site: TAGTAAGCCTTTTCAT at -82 (score 4.6)
  yscN (SAG1681): Predicted oxidoreductase, aldo/keto reductase family
Operon ropA
  Site: TGTAAAACGTTTTAAA at -65 (score 4.2)
  ropA (SAG0105): Cell division trigger factor (EC 5.2.1.8)
Operon eno
  Site: AATAAAGCGGTTTCAC at -96 (score 4)
  eno (SAG0628): Enolase (EC 4.2.1.11)
Operon yuel
  Site: GTGAAACCGCTTTATT at -117 (score 4)
  yuel (SAG0627): Conserved hypothetical protein
Operon sgaT-sgaB-sgaC-sgaH-sgaU-sgaE
  Site: TTTAAAACGCTTACAA at -71 (score 4.9)
  sgaT (SAG1815): Ascorbate-specific PTS system, IIC component
  sgaB (SAG1814): Ascorbate-specific PTS system, IIB component (EC 2.7.1.69)
  sgaC (SAG1813): Ascorbate-specific PTS system, IIA component (EC 2.7.1.-)
  sgaH (SAG1812): 3-keto-L-gulonate 6-phosphate decarboxylase (EC 4.1.1.85)
  sgaU (SAG1811): L-xylulose 5-phosphate 3-epimerase (EC 5.1.3.-)
  sgaE (SAG1810): L-ribulose-5-phosphate 4-epimerase (EC 5.1.3.4)
Operon lacR2
  Site: AGTTAAGCGGTTACAT at -199 (score 4)
  lacR2 (SAG1936): Lactose phosphotransferase system transcriptional regulator LacR, DeoR family
Operon cstA
  Site: ATGAAAACGCTTAATA at -50 (score 4.8)
  cstA (SAG1015): Carbon starvation protein A
Operon scrA-scrK
  Sites: TAGTAAACGTTTTCTC at -146 (score 4.3); AATGAAACGCTTTCAA at -37 (score 4.5)
  scrA (SAG1690): Sucrose-specific PTS system, IIABC component (EC 2.7.1.69)
  scrK (SAG1689): Fructokinase (EC 2.7.1.4)
